Pathway figure: Bacteria-mediated EGR1 induction in host epithelial cells
Paper: The Host Cell Transcription Factor EGR1 Is Induced by Bacteria through the EGFR–ERK1/2 Pathway. Nele de Klerk, et al. Front Cell Infect Microbiol. 2017;7:16. PMC5264520, F6
Text mining of the figure suggests these Homo sapiens genes: EGFR, PRKAR1A, PRKAR1B, PRKAR2A, PRKAR2B, PRKACA, PRKACB, PRKACG, CRK, MAPK14, MAPK1, AIMP2, GRAP2, AHSA1, POLDIP2, MAPK11, MAPK12, MAPK13, MAPK3, MAPK8, MAPK9, MAPK10, EGR1

Caption: Hypothetical model of bacteria-mediated EGR1 induction in host epithelial cells. At the host cell surface, the bacteria may stimulate β1-integrin and/or EGFR. All strains tested exhibit absolute requirement for β1-integrin expression to trigger EGR1 induction (shown in Figure ). Inhibition of EGFR by PD153035 blocked induction of EGR1 by all strains (shown in Figure ). Thereby, suggesting that activation of EGFR through β1-integrin as a possible mechanism for bacteria mediated induction of EGR1. Bacterial contact with the host cells was required for the induction of EGR1 response (shown in Figure ). Integrins and EGFR can activate several signaling molecules inside the host cell that can in turn lead to induction of EGR1. Signaling through ERK1/2 was critical for all strains, since the induction of EGR1 was blocked by ERK1/2 inhibitor (Figure ). Also other signaling factors are partially involved in a species-dependent manner. Data suggest that H. pylori, N. gonorrhoeae and S. Enteritidis can signal through JNK to upregulate EGR1, whereas PKA is utilized only by S. Enteritidis.
